allantoin degradation to glyoxylate II

Organisms with evidence: Escherichia coli str. K-12 substr. MG1655, Saccharomyces cerevisiae, Robinia pseudoacacia, Arabidopsis thaliana
Source: MetaCyc
The source copy stores no step order; order and directions below are inferred from shared metabolites.

Identifier: PWY-5692
Pathway class: Allantoin Degradation
Part of: superpathway of allantoin degradation in plants
Sub-pathways: allantoin degradation to ureidoglycolate II (ammonia producing)
Expected taxonomic range: Viridiplantae

Steps:
1. (S)-(+)-allantoin + H2O => H+ + allantoate (EC 3.5.2.5; ALLANTOINASE-RXN)
   enzyme: allantoinase, gene not recorded
   enzyme: allantoinase [Escherichia coli], encoded by allB (b0512); cofactors: Zn2+, Co2+; inhibited by L-dithiothreitol (competitive), Cu2+; located in cytosol
   enzyme: allantoinase [Saccharomyces cerevisiae], encoded by DAL1 (YIR027C)
   enzyme: allantoinase [Robinia pseudoacacia], encoded by RpALN
   enzyme: allantoinase [Arabidopsis thaliana], encoded by ALN; located in peroxisome
2. 2 H+ + allantoate + H2O => (S)-ureidoglycine + ammonium + CO2 (EC 3.5.3.9; ALLANTOATE-DEIMINASE-RXN)
   enzyme: allantoate amidohydrolase, gene not recorded; cofactors: Mn2+; activated by phenylhydrazine (allosteric); inhibited by EDTA
   enzyme: allantoate amidohydrolase, gene not recorded; cofactors: Mn2+
   enzyme: allantoate amidohydrolase [Arabidopsis thaliana], encoded by AAH (At4g20070); cofactors: Mn2+
   enzyme: allantoate amidohydrolase [Escherichia coli], encoded by allC (b0516); cofactors: Mn2+; located in cytosol
   enzyme: allantoate amidohydrolase, gene not recorded (protein allantoate amidohydrolase subunit); cofactors: Mn2+; inhibited by diethylpyrocarbonate, boric acid, urea
3. (S)-ureidoglycine + H2O => (S)-ureidoglycolate + ammonium (EC 3.5.3.26; URUR-RXN)
   enzyme: (S)-ureidoglycine aminohydrolase [Escherichia coli], encoded by allE (b0515); cofactors: Mn2+; located in cytosol
   enzyme: ureidoglycine aminohydrolase [Arabidopsis thaliana], encoded by UGLYAH (At4g17050); cofactors: Mn2+; located in endoplasmic reticulum
4. 2 H+ + H2O + (S)-ureidoglycolate => 2 ammonium + CO2 + glyoxylate (EC 3.5.1.116; UREIDOGLYCOLATE-HYDROLASE-RXN)
   enzyme: ureidoglycolate amidohydrolase, gene not recorded
   enzyme: ureidoglycolate amidohydrolase [Arabidopsis thaliana], encoded by UAH (At5g43600); located in endoplasmic reticulum
   enzyme: ureidoglycolate amidohydrolase, gene not recorded; cofactors: Mn2+; inhibited by glyoxylate (competitive), glycolate

Genes (9): allB, DAL1, RpALN, ALN, AAH, allC, allE, UGLYAH, UAH
